Emerin-actin-NMI complex
Homo sapiens, CORUM

Functions: nucleus
Disease: Emerin is involved in Emery-Dreifuss muscular dystrophy (EDMD).
Purification: affinity chromatography technology; molecular sieving; ion exchange chromatography
Reference: PMID 17620012

Subunits (3):
- ACTB (actin beta): Actin, cytoplasmic 1
- EMD (emerin): Emerin
- NMI (N-myc and STAT interactor): N-myc-interactor
